Levetiracetam
KEGG compound C07841

Properties
  Formula: C8H14N2O2
  Exact mass: 170.1055
  Mol weight: 170.209

Comment
  Same as: D00709

Cross-references
  CAS: 102767-28-2
  PubChem: 10043
  ChEBI: 6437
  NIKKAJI: J523.599E
